1 reaction in ModelSEED biochemistry, ordered through shared intermediates.

1. rxn25384 | trans-undecaprenyltranstransferase | 9 Isopentenyldiphosphate + Farnesyldiphosphate => 9 PPi + all-trans-dodecaprenyl diphosphate | EC 2.5.1.-

The MetaCyc pathway above is dodecaprenyl diphosphate biosynthesis.
Classes: Polyprenyl Biosynthesis; Menaquinol Biosynthesis; Quinol and Quinone Biosynthesis; Cofactor, Prosthetic Group, Electron Carrier, and Vitamin Biosynthesis
Contained in: superpathway of menaquinol-12 biosynthesis